Taurine Utilization (SEED subsystem)

Functional roles, each with the reactions it catalyses.

Alpha-ketoglutarate-dependent taurine dioxygenase (EC 1.14.11.17)
  rxn03630: O2 + 2-Oxoglutarate + Taurine => CO2 + Succinate + Sulfite + Aminoacetaldehyde
Taurine transport ATP-binding protein tauB
  rxn05172: H2O [inside] + ATP [inside] + Taurine [outside] => ADP [inside] + Phosphate [inside] + H+ [inside] + Taurine [inside]
Taurine transport system permease protein tauC
  rxn05172: H2O [inside] + ATP [inside] + Taurine [outside] => ADP [inside] + Phosphate [inside] + H+ [inside] + Taurine [inside]
Taurine-binding periplasmic protein tauA
  rxn05172: H2O [inside] + ATP [inside] + Taurine [outside] => ADP [inside] + Phosphate [inside] + H+ [inside] + Taurine [inside]

Class: Sulfur Metabolism > Organic sulfur assimilation